Pathway figure: Fas death signalling pathways
Paper: APOPTOSIS IN THE CARDIOVASCULAR SYSTEM. Martin R Bennett. Heart. 2002 May;87(5):480-487. PMC1767116, Figure 2
Candidate Homo sapiens genes, from OCR of the figure and alias matching: TNFRSF1A, TNF, CASP10, CASP1, CASP9, FOS, CASP5, CASP7, FASLG, CASP4, CASP6, FADD, CASP12, CASP3, TNFRSF25, CASP2, CASP8, CASP14

Caption: Schematic of Fas death signalling pathways. Fas, the prototypic member of the tumour necrosis factor (TNF) death receptor family, binds to its cognate ligand. Recruitment of the adapter molecule FADD and pro-caspase 8 results in activation of the latter. Caspase 8 activation directly activates downstream caspases, (3, 6, and 7) which results in DNA fragmentation and cleavage of cellular proteins. This pathway is thought to occur in type I cells and does not involve mitochondrial pathways. Caspase 8 activation also results in cleavage of Bid, which translocates and interacts with other Bcl-2 family members (see fig 3).
